MNXR145490: Malonyl-ACP decarboxylase

Reaction: CO2 + Acetyl-[pcp] = carboxyacetyl-[acyl-carrier protein]
Not balanced or not checked.
EC numbers: 2.3.1; 4.1.1.87 (malonyl-[malonate decarboxylase] decarboxylase)

The same reaction in each source database:
- BiGG MACPD (Malonyl-ACP decarboxylase): Acetyl-ACP + CO2 CO2 = H+ + Malonyl-[acyl-carrier protein]
